ABC-type ferric enterobactin transporter
Rhea reaction RHEA:58492

Enzyme classification: EC 7.2.2.17, ABC-type ferric enterobactin transporter
Equation: Fe(III)-enterobactin(out) + ATP + H2O = Fe(III)-enterobactin(in) + ADP + phosphate + H(+)
Left side:
- Fe(III)-enterobactin [ferrienterobactin(3−)] (outside): CHEBI:28199; formula C30H21FeN3O15, charge -3; SMILES O=C1N[C@H]2COC(=O)[C@@H]3COC(=O)[C@H](COC2=O)NC(=O)c2cccc4c2O[Fe-3]25(Oc6cccc1c6O2)(Oc1cccc(c1O5)C(=O)N3)O4
- ATP [ATP(4−)]: CHEBI:30616; formula C10H12N5O13P3, charge -4; SMILES Nc1ncnc2c1ncn2[C@@H]1O[C@H](COP(=O)([O-])OP(=O)([O-])OP(=O)([O-])[O-])[C@@H](O)[C@H]1O
- H2O [water]: CHEBI:15377; formula H2O, charge 0; SMILES O
Right side:
- Fe(III)-enterobactin [ferrienterobactin(3−)] (inside): CHEBI:28199; formula C30H21FeN3O15, charge -3; SMILES O=C1N[C@H]2COC(=O)[C@@H]3COC(=O)[C@H](COC2=O)NC(=O)c2cccc4c2O[Fe-3]25(Oc6cccc1c6O2)(Oc1cccc(c1O5)C(=O)N3)O4
- ADP [ADP(3−)]: CHEBI:456216; formula C10H12N5O10P2, charge -3; SMILES Nc1ncnc2c1ncn2[C@@H]1O[C@H](COP(=O)([O-])OP(=O)([O-])[O-])[C@@H](O)[C@H]1O
- phosphate [hydrogenphosphate]: CHEBI:43474; formula HO4P, charge -2; SMILES O=P([O-])([O-])O
- H(+) [hydron]: CHEBI:15378; formula H, charge 1; SMILES [H+]
Reaction SMILES (left to right): [H][C@]12COC(=O)[C@]3([H])COC(=O)[C@]([H])(COC1=O)NC(=O)C1=C4O[Fe-3]56(OC7=CC=CC(=C7O5)C(=O)N2)(OC2=CC=CC(=C2O6)C(=O)N3)OC4=CC=C1.NC1=NC=NC2=C1N=CN2[C@@H]1O[C@H](COP(=O)([O-])OP(=O)([O-])OP(=O)([O-])[O-])[C@@H](O)[C@H]1O.[H]O[H]>>[H][C@]12COC(=O)[C@]3([H])COC(=O)[C@]([H])(COC1=O)NC(=O)C1=C4O[Fe-3]56(OC7=CC=CC(=C7O5)C(=O)N2)(OC2=CC=CC(=C2O6)C(=O)N3)OC4=CC=C1.NC1=NC=NC2=C1N=CN2[C@@H]1O[C@H](COP(=O)([O-])OP(=O)([O-])[O-])[C@@H](O)[C@H]1O.O=P([O-])([O-])O.[H+]
Status: approved, transport across a membrane, chemically balanced.
Gene Ontology function: GO:0015624 ABC-type ferric-enterobactin transporter activity
Cross-references: EcoCyc ABC-10-RXN; MetaCyc ABC-10-RXN

Enzymes curated in Swiss-Prot (1 proteins, 1 organisms):
- Escherichia coli (strain K12): fepC, Ferric enterobactin transport ATP-binding protein FepC (P23878; physiological direction left-to-right; curator inference; PMID:1838574)

Literature: PMID:1787794, PMID:1838574
